ALAS2 (Homo sapiens): relations recorded in Comparative Toxicogenomics Database
Gene-to-gene relations here were derived automatically, often by joining two papers through a shared chemical. They need not mean that one gene acts on the other.

ALAS2 has its expression controlled by COMT [PMID 24141029].
ALAS2 is affected by Arsenic Trioxide [PMID 20458559]; CGP 52608 [PMID 28238834]; S-Adenosyl-L-methionine [PMID 24141029]; S-adenosyl-L-homocysteine [PMID 24141029]; T-2 toxin [PMID 34581912]; aflatoxin B1 [PMID 27153756]; benzo[a]pyrene [PMID 27901495]; bisphenol A [PMID 31601247]; butyric acid [PMID 34581912]; carbamazepine [PMID 24752500]; catechol [PMID 23022512, 24141029, 28552822]; diclofenac [PMID 24752500]; hemin [PMID 23973255, 24141029, 28552822]; irinotecan [PMID 15956246]; phenol [PMID 23973255]; valproic acid [PMID 29154799].
ALAS2 is in a complex with RORA.